Reaction: O2 + 3-Chlorobenzyl alcohol <-> H2O2 + 3-Chlorobenzaldehyde (SABIO-RK)
MetaNetX Reaction: MNXR129590

Pleurotus eryngii: aryl-alcohol oxidase (EC 1.1.3.7).
  3-Chlorobenzyl alcohol + O2 => 3-Chlorobenzaldehyde + H2O2; rate law Michaelis-Menten; recombinant; pH 6, 24 °C; kcat 22 ± 1 s^-1, concentration(3-Chlorobenzyl alcohol) 0 to 0.008 M, kcat/Km(3-Chlorobenzyl alcohol) 2.03e+05 ± 4000 M^-1 s^-1, Km(3-Chlorobenzyl alcohol) 0.000107 ± 2e-06 M
Also curated for: Pleurotus eryngii EC 1.1.3.7 aryl-alcohol oxidase (PMID 15813702).